MNXR200676: reaction in the MetaNetX namespace

Reaction: a factor IXa (MNXM11539) + a factor VIIIa (MNXM7346) = a tenase complex (MNXM1566618)
Not balanced or not checked.
Compounds:
- a factor IXa (MNXM11539; metacycM:Factor-IXa)
- a factor VIIIa (MNXM7346; metacycM:Factor-VIIIa), C4H4N2O3*4, charge 0, SMILES [*]N[C@@H]([*])C(=O)N[C@@H]([*])C(=O)O[*]
- a tenase complex (MNXM1566618; metacycM:Tenase)

The same reaction in each source database:
- MetaCyc RXN66-683: a factor IXa + a factor VIIIa => a tenase complex
